MNXR177314: RXN-8786.c

Reaction: 3-(1-hydroxyethyl)chlorophyllide a (MNXM1108427) = 2-desacetyl-2-hydroxyethyl bacteriochlorophyllide a, (MNXM740378)
Not balanced or not checked.
Compounds:
- 3-(1-hydroxyethyl)chlorophyllide a (MNXM1108427; chebi:81545), C35H36MgN4O6, charge 0, SMILES CCC1=C(C)C2=[N+]3C1=CC1=C(C)C4=C5C(=C6[C@@H](CCC(=O)O)[C@H](C)C7=[N+]6[Mg-2]3(N3C(=C7)C(C)=C(C(C)O)C3=C2)N15)[C@@H](C(=O)OC)C4=O
- 2-desacetyl-2-hydroxyethyl bacteriochlorophyllide a, (MNXM740378; seedM:cpd25549), C35H37MgN4O6, charge -1, SMILES CC[C@H]1C2=CC3=C(C)C4=C5C(=C6[C@@H](CCC(=O)[O-])[C@H](C)C7=CC8=C(C)C(C(C)O)=C9C=C([C@@H]1C)N2[Mg](N89)(N35)N76)C(C(=O)OC)C4=O

The same reaction in each source database:
- ModelSEED rxn25148 (RXN-8786.c): 2 H+ + 3-Hydroxyethylchlorophyllide a = 2-desacetyl-2-hydroxyethyl bacteriochlorophyllide a,
